MNXR161937: Phospholipid: diacylglycerol acyltransferase (16:0/20:5(5Z,8Z,11Z,14Z,17Z)/18:3(6Z,9Z,12Z))

Reaction: 1,2-Diacyl-sn-glycerol(16:0/20:5(5Z,8Z,11Z,14Z,17Z)) + Phosphatidylcholine(18:1(9Z)/18:3(6Z,9Z,12Z)) = 1-18:1(9Z)-2-lysophosphatidylcholine + Triacylglycerol (16:0/20:5(5Z,8Z,11Z,14Z,17Z)/18:3(6Z,9Z,12Z))
Not balanced or not checked.

The same reaction in each source database:
- BiGG PLDAGAT_PALM_EPA_GLNA_PC_6_c (Phospholipid: diacylglycerol acyltransferase (16:0/20:5(5Z,8Z,11Z,14Z,17Z)/18:3(6Z,9Z,12Z))): 1-18:1(9Z)-2-lysophosphatidylcholine + Triacylglycerol (16:0/20:5(5Z,8Z,11Z,14Z,17Z)/18:3(6Z,9Z,12Z)) = 1,2-Diacyl-sn-glycerol(16:0/20:5(5Z,8Z,11Z,14Z,17Z)) + Phosphatidylcholine(18:1(9Z)/18:3(6Z,9Z,12Z))
